Organism: Homo sapiens
Source: CollecTRI2 (part 1 of 4)
Regulator class: DNA-binding transcription factor
Content: signed links from curated resources and from text mining of abstracts (ExTRI2); counts in brackets are statements of an increase or a decrease

Activated targets (1147):
- LINC00460: ExTRI2; PMID 37786443
- HCFC1R1: ExTRI2; PMID 34767928
- COX4I1: ExTRI2, GEREDB, DoRothEA_A; PMID 17418790, 29991768, 29764240
- RAB20: ExTRI2; PMID 21056597, 28811274
- CRY2: ExTRI2; PMID 25591621
- ITGAV: ExTRI2 (2 up, 0 down); PMID 34884541, 21859818, 18342368
- TLE5: ExTRI2; PMID 37800625
- NPPA: ExTRI2, GEREDB (16 up, 0 down); PMID 12413399, 34612711, 29287795, 31386893, 23916614, 33465437
- MMP13: ExTRI2 (8 up, 7 down); PMID 32214220, 27122313, 31587013, 32467610, 28526405, 22123992, 38129709, 29515112 and 3 more
- BIRC7: ExTRI2 (2 up, 0 down); PMID 35747741, 25370472
- HSPA1A: GEREDB; PMID 19962996
- CARD9: ExTRI2; PMID 34769321
- GK: NTNU Curated (3 up, 0 down); PMID 15134337
- MIR191: ExTRI2 (3 up, 0 down); PMID 25119596
- TBX21: ExTRI2; PMID 35024767
- ORAI3: ExTRI2; PMID 30754719
- IL24: ExTRI2; PMID 37098344
- COMMD3: ExTRI2; PMID 36092163
- ADM2: ExTRI2, GEREDB, NTNU Curated (3 up, 0 down); PMID 19684198, 32997116
- RHOA: ExTRI2 (5 up, 0 down); PMID 33875796, 37257765, 37346290, 25916117
- HJV: ExTRI2; PMID 17938254
- IGF2BP1: ExTRI2 (2 up, 0 down); PMID 37783915, 23038779
- CFD: ExTRI2; PMID 25889814
- OXTR: ExTRI2; PMID 36094838
- SPARC: ExTRI2; PMID 19212676
- PRDX2: Pavlidis2021 (2 up, 0 down); PMID 26837221
- CAMP: ExTRI2 (8 up, 0 down); PMID 27633343, 34651203, 26053625
- MIR421: ExTRI2; PMID 27016414
- TET3 (tet methylcytosine dioxygenase 3): ExTRI2 (2 up, 0 down); PMID 32634239, 31252000
- PFKFB2: ExTRI2; PMID 38098117
- TNC: ExTRI2; PMID 27820599
- HPRT1: ExTRI2 (2 up, 0 down); PMID 25681585, 20228066
- BIRC3: ExTRI2, GEREDB (2 up, 0 down); PMID 17043658, 28839258, 18412861
- PMAIP1: ExTRI2, NTNU Curated, DoRothEA_A (5 up, 0 down); PMID 18042711, 14699081, 29045486, 20393480, 26746864, 23593480, 15082785, 31863220 and 1 more
- BCL9: ExTRI2 (7 up, 0 down); PMID 27121066, 28074862, 35027586
- CCNB2: ExTRI2; PMID 37215573
- RTN4: ExTRI2 (2 up, 0 down); PMID 33963651
- FAM162A (family with sequence similarity 162 member A): ExTRI2, TRRUST, TFactS, SIGNOR, Pavlidis2021, DoRothEA_A (4 up, 0 down); PMID 15082785, 19828020, 19574782, 17316997, 19269009
- KLF10: ExTRI2; PMID 25375852
- CCL4: ExTRI2 (2 up, 0 down); PMID 20952681
- IL11: ExTRI2 (4 up, 0 down); PMID 23549086, 27487122, 29550807
- CREB1 (cAMP responsive element binding protein 1): ExTRI2; PMID 33625674
- BMP2: ExTRI2 (6 up, 0 down); PMID 20232298, 26564407, 23057358, 28315493
- TIGIT: ExTRI2; PMID 34710844
- LPIN1 (lipin 1): ExTRI2 (5 up, 1 down); PMID 32319636, 22467849, 25744540
- CHD4 (chromodomain helicase DNA binding protein 4): ExTRI2; PMID 22016813
- SKP2: ExTRI2 (2 up, 0 down); PMID 32826949
- UCP1: ExTRI2; PMID 34569703, 34895148
- CXCL12 (C-X-C motif chemokine ligand 12): ExTRI2, TRRUST, DoRothEA_A (43 up, 1 down); PMID 12384916, 21851170, 30628201, 19075673, 17474298, 26517693, 23311761, 19074827 and 38 more
- CSF3: ExTRI2 (2 up, 0 down); PMID 25156364, 25966182
- ADIPOR1: ExTRI2; PMID 34174132
- SLCO1A2: ExTRI2; PMID 25361418
- IFI27: ExTRI2 (8 up, 5 down); PMID 28552779, 17985331, 21412054, 15899860, 21147209, 36157928, 28627618, 22710721 and 3 more
- STAR: ExTRI2 (6 up, 3 down); PMID 34871543, 34606743, 25478925, 36709824, 26743761, 36290240
- SDC4: ExTRI2; PMID 24558194
- HILPDA: ExTRI2 (4 up, 0 down); PMID 20624928, 31865180, 29256392, 27329597, 29370315, 25310734, 25889814
- MMP1: ExTRI2, GEREDB (16 up, 3 down); PMID 17335808, 20102637, 18588890, 27245780, 34738626, 22341926, 23181099, 18400834 and 5 more
- ARAP1: ExTRI2; PMID 36874012
- CKAP2: ExTRI2 (3 up, 0 down); PMID 35853854
- POFUT4: ExTRI2 (3 up, 0 down); PMID 34288238, 34221996, 37995180
- BCL2L1: ExTRI2, GEREDB, DoRothEA_A (10 up, 1 down); PMID 17558861, 19211554, 23289374, 35380485, 20661931, 26711814, 32944844, 22221855 and 7 more
- TXK: ExTRI2; PMID 29717265, 27834463
- INSIG2: ExTRI2 (4 up, 0 down); PMID 28416613, 17635920
- ABCC1: ExTRI2 (6 up, 0 down); PMID 26251616, 18937067, 15842930, 35953814, 21964646, 31169018, 17953712
- PDGFD: ExTRI2 (2 up, 0 down); PMID 34470658
- SEMA7A: ExTRI2 (2 up, 0 down); PMID 25353180, 22891341
- IGFBP1: ExTRI2, DoRothEA_A (5 up, 0 down); PMID 25869614, 37533344, 24574272, 16166214
- SLC2A4: ExTRI2 (6 up, 0 down); PMID 16024167, 18957617, 35008683, 24260440, 30954346, 23640464, 33618724, 32306006 and 4 more
- VASH1: ExTRI2; PMID 33491841
- S100A4 (S100 calcium binding protein A4): ExTRI2, HTRI, NTNU Curated (8 up, 1 down); PMID 19637235, 26483185, 22287060, 20158611, 22561747, 20367639
- CLEC4E: ExTRI2; PMID 25156364
- HDAC4 (histone deacetylase 4): ExTRI2; PMID 34057022
- HIF1AN: ExTRI2 (2 up, 0 down); PMID 33410354, 29056521
- MALAT1: ExTRI2 (8 up, 0 down); PMID 27499160, 29467431, 28056547, 34012919, 27524242, 30324652, 29444873
- DUSP9: ExTRI2; PMID 29880481
- AQP3: ExTRI2 (3 up, 0 down); PMID 27800511, 29563612
- MET: ExTRI2, HTRI, TRRUST, DoRothEA_A (13 up, 2 down); PMID 16099863, 23927384, 37835592, 16469527, 17372907, 23448368, 37681973, 35997665 and 2 more
- HOTAIR: ExTRI2 (3 up, 0 down); PMID 28756022, 26088446, 37517547
- PTPRC: ExTRI2; PMID 36537041
- ELN: ExTRI2 (3 up, 0 down); PMID 29242064, 29596193, 37290124
- EPHA2: ExTRI2; PMID 36063341
- EDN1 (endothelin 1): ExTRI2, TRRUST, DoRothEA_A (55 up, 5 down); PMID 19783678, 15838297, 18708172, 11713650, 31222402, 22396501, 11352889, 30680681 and 41 more
- MIR668: ExTRI2; PMID 30325740
- CYBB: ExTRI2 (8 up, 1 down); PMID 23080136, 28163173, 29359806, 21512969, 35453413, 21302291, 37245530, 32977740
- ANGPT1: ExTRI2, GEREDB (5 up, 2 down); PMID 18172819, 28542352, 27838496, 23514706, 14576200, 27625023, 31607301, 34465468 and 1 more
- VASN: ExTRI2; PMID 21658601, 29198941
- RAET1K: ExTRI2 (2 up, 0 down); PMID 32152275
- MPRIP: ExTRI2; PMID 34358966
- GYS1: ExTRI2, Pavlidis2021, DoRothEA_A (3 up, 0 down); PMID 20300197, 19828020, 30100905, 37404479, 34922943, 22447231
- INSIG1: ExTRI2; PMID 17635920
- ACVRL1: ExTRI2; PMID 31865180
- SOX6: ExTRI2; PMID 17913788
- SAG: ExTRI2 (4 up, 0 down); PMID 17828303
- MMP15 (matrix metallopeptidase 15): ExTRI2 (6 up, 0 down); PMID 21751260, 25279184
- MIR126: ExTRI2 (3 up, 0 down); PMID 31857259
- TP53BP1: ExTRI2; PMID 34359734
- SERPINB3: ExTRI2; PMID 25544768
- FCGR2A (Fc gamma receptor IIa): ExTRI2 (2 up, 0 down); PMID 28320741, 29740424
- PCNA: ExTRI2 (5 up, 0 down); PMID 34942165, 32767964, 31884068, 33943003, 32124230
- AKAP4: ExTRI2; PMID 30145836
- MEF2D: ExTRI2 (3 up, 0 down); PMID 28478181
- ASIC3: ExTRI2; PMID 31202172
- LINC-ROR: ExTRI2; PMID 36763128
- GAS6: ExTRI2 (2 up, 0 down); PMID 37994152, 35805974
- AK4: ExTRI2 (2 up, 0 down); PMID 33060856, 34638712, 30696468, 34940617
- NLRP3: ExTRI2 (11 up, 4 down); PMID 27811509, 28420787, 37777019, 27788256, 32413739, 35571141, 31221993, 32819442 and 4 more
- CCL3: ExTRI2 (2 up, 0 down); PMID 32085620, 33759275
- ESRRG: ExTRI2 (4 up, 1 down); PMID 21757507, 25807177, 23050013
- GRIN2A: ExTRI2; PMID 35012910
- SULF2: ExTRI2; PMID 21739484
- TEK: ExTRI2 (3 up, 0 down); PMID 34099651, 23962064, 29593228, 25180700
- NANOG: ExTRI2 (2 up, 0 down); PMID 25120646, 36376495, 34766965, 30056064
- KDM4C: ExTRI2, SIGNOR (4 up, 0 down); PMID 32938217, 27114850, 25558831
- PFKFB4: ExTRI2, TRRUST, GEREDB, NTNU Curated, DoRothEA_A (8 up, 1 down); PMID 16311927, 16025159, 15474002, 19828020, 21447827, 27181362, 21640852, 35813480 and 2 more
- INHA: ExTRI2 (5 up, 0 down); PMID 28115494
- SORL1: ExTRI2 (2 up, 0 down); PMID 23486467, 27493099
- TRPC1: ExTRI2; PMID 30831131
- MAP1LC3B (microtubule associated protein 1 light chain 3 beta): ExTRI2; PMID 35986432, 37914354
- EIF4E2: ExTRI2; PMID 23667251
- ARG1: ExTRI2 (2 up, 0 down); PMID 29246543, 31945319, 25930027, 20194441
- NEK6: ExTRI2; PMID 26269749
- GAPDH: ExTRI2, TRRUST, TFactS, GEREDB, NTNU Curated, DoRothEA_A (17 up, 0 down); PMID 11955624, 15132953, 12193088, 15967517, 21338575, 19828020, 23587905, 27602585 and 16 more
- RBM3: ExTRI2; PMID 15075239
- FECH: ExTRI2, DoRothEA_A (3 up, 0 down); PMID 15312748, 33335181
- GPX3: ExTRI2, DoRothEA_A; PMID 24631040, 30753843, 31310363
- MAT2B: ExTRI2; PMID 32467667
- NTF3: ExTRI2; PMID 30414229
- HSPA4: ExTRI2, HTRI, NTNU Curated (9 up, 1 down); PMID 18844219, 15794924, 24677016, 24398013, 38081808, 18648049, 25103413, 19021771
- KLF4: ExTRI2 (3 up, 0 down); PMID 31270801, 33762574, 24071737
- TAC1: ExTRI2; PMID 37886965
- NES: ExTRI2; PMID 25088159
- ANOS1: ExTRI2; PMID 19844165
- GCK (glucokinase): ExTRI2, TRRUST, TFactS, GEREDB, DoRothEA_A (5 up, 2 down); PMID 14612449, 15134337, 27345397, 35337853, 25035988, 27207834, 30548595
- NOS2: ExTRI2, GEREDB, DoRothEA_A (51 up, 1 down); PMID 20079239, 18339887, 18164813, 22445062, 12622934, 30391674, 22086003, 11466573 and 52 more
- MIEF1: ExTRI2; PMID 38203413
- AQP5: ExTRI2 (5 up, 1 down); PMID 17108010, 23469202, 25844601
- TRPC6: ExTRI2 (5 up, 0 down); PMID 25845497, 33450580, 30831131, 31784544
- FBLN5: ExTRI2 (5 up, 0 down); PMID 21193390, 37644092
- STEAP3: ExTRI2 (3 up, 0 down); PMID 35986274
- MIR494: ExTRI2; PMID 26040900
- ABCC4: ExTRI2; PMID 30098863
- E2F1 (E2F transcription factor 1): ExTRI2; PMID 27708244
- MIR185: ExTRI2; PMID 24198204
- S100B: ExTRI2; PMID 35368338
- CCND2: ExTRI2; PMID 30692272
- FGF21: ExTRI2; PMID 25713290
- ERBB2: ExTRI2 (2 up, 0 down); PMID 15585632
- HSPA1B: ExTRI2, DoRothEA_A (3 up, 1 down); PMID 20835880, 19333137, 19962996
- MUC17: ExTRI2 (3 up, 0 down); PMID 16823775, 22970168
- CALR: ExTRI2; PMID 34706936, 35074924
- KLF8: ExTRI2 (2 up, 0 down); PMID 25333643
- NDRG2: ExTRI2, GEREDB (2 up, 0 down); PMID 18209490, 20206160, 33850902, 26208882
- WNT5A (Wnt family member 5A): ExTRI2; PMID 37965571, 21705075
- SPOP: ExTRI2 (2 up, 0 down); PMID 33200474, 37382594
- CEMIP: ExTRI2 (2 up, 0 down); PMID 36209908
- VLDLR: ExTRI2 (9 up, 1 down); PMID 25448985, 21670500, 21970364, 23811271, 23185271, 25547648
- TGM1: ExTRI2; PMID 27423780
- MERTK: ExTRI2; PMID 34325467
- PPIB: ExTRI2; PMID 21748762
- TEAD4 (TEA domain transcription factor 4): ExTRI2 (4 up, 0 down); PMID 21540178
- ENG: ExTRI2, DoRothEA_A (5 up, 0 down); PMID 25398480, 18366008, 12228247, 20371567, 30315766
- PCSK9: ExTRI2; PMID 29800228
- LCT: ExTRI2, GEREDB (3 up, 0 down); PMID 11825065
- PGP: ExTRI2 (11 up, 1 down); PMID 26292288, 17645840, 24590840, 29341321, 28106284, 34873316, 34709119, 22483553 and 5 more
- CXCR1: ExTRI2, GEREDB, Pavlidis2021 (7 up, 0 down); PMID 17533374, 20801015, 33345622, 26696754
- NARF: ExTRI2; PMID 37768037, 36490339
- LGALS1: ExTRI2, GEREDB, DoRothEA_A (13 up, 1 down); PMID 20525878, 21880716, 33599733, 32150332, 25850433, 22706847, 27311934, 24496460
- AXL: ExTRI2; PMID 25187556
- CYGB: ExTRI2, GEREDB, DoRothEA_A (2 up, 0 down); PMID 15178412, 31341152, 18708172, 15804832, 19203999
- ZNF217: ExTRI2, TRRUST, DoRothEA_A (5 up, 0 down); PMID 21483406
- CRIPTO3: ExTRI2 (2 up, 0 down); PMID 22901256, 21982233
- TFF2: ExTRI2; PMID 19741170
- EGFR: ExTRI2 (4 up, 1 down); PMID 33023947, 18619649, 23389731, 23763269, 20151982, 26680696
- G6PC1: ExTRI2 (2 up, 0 down); PMID 19074414, 22787137
- EAF2: ExTRI2; PMID 24421387
- ARG2: ExTRI2 (2 up, 0 down); PMID 31474872, 36139052, 30307989
- GPR34: ExTRI2; PMID 31809522
- NOS1: ExTRI2, Pavlidis2021 (7 up, 0 down); PMID 26458913, 18708172, 19668442, 37597632, 33575089, 27087120
- CDKN3: ExTRI2; PMID 20140661
- DDX3X: ExTRI2 (2 up, 0 down); PMID 28435452, 21448281, 23696831
- ERO1A: ExTRI2 (5 up, 0 down); PMID 30292945, 15592500, 29409830, 37598403, 33751828
- SNRK: ExTRI2; PMID 29242271
- BNIP3L: ExTRI2, GEREDB, DoRothEA_A (24 up, 0 down); PMID 20864819, 19828020, 29366758, 29228704, 11559532, 32420530, 29045486, 32103677 and 23 more
- POU5F1: ExTRI2, NTNU Curated (14 up, 0 down); PMID 16510872, 21947321, 21705075, 25120646, 24718784, 36804853, 33015064, 22805025 and 8 more
- ADM (adrenomedullin): ExTRI2, TFactS, DoRothEA_A (30 up, 1 down); PMID 10847587, 15930287, 16533170, 20184881, 34942165, 35236823, 33489901, 14662854 and 29 more
- GHR: ExTRI2, NTNU Curated (2 up, 0 down); PMID 21386799
- VDR: ExTRI2; PMID 35711312, 31287590
- TBX5: ExTRI2; PMID 18849322
- ARNT: ExTRI2, TRRUST (8 up, 0 down); PMID 12239177, 23541582, 28855849, 20440072, 27362802, 27015123
- SCUBE3: ExTRI2; PMID 38109990
- TLR3: ExTRI2; PMID 27191981
- ANGPT4 (angiopoietin 4): ExTRI2, GEREDB (5 up, 0 down); PMID 15198927, 12958144, 24067973
- MB: ExTRI2 (2 up, 0 down); PMID 21930697, 24446190
- HSP90AA1: ExTRI2 (10 up, 0 down); PMID 38022589, 18648049, 17304217, 19021771, 35906194, 37141241, 19383717, 22190738 and 1 more
- FABP5: ExTRI2; PMID 33128030
- SERTAD1: ExTRI2; PMID 27035851
- RAB11FIP4: ExTRI2 (2 up, 0 down); PMID 25745995
- ENTPD1: ExTRI2 (8 up, 1 down); PMID 28680754, 31135072, 30098863, 34536555, 27899277, 30143933, 37837615
- HIF3A: ExTRI2, GEREDB (7 up, 1 down); PMID 16126907, 17355974, 16735674, 21069422, 26954587, 19694616, 27284334, 35529504 and 2 more
- PGF: ExTRI2 (11 up, 2 down); PMID 24504136, 20937289, 25876995, 21606594, 34126415, 25391298, 19712973, 20880076 and 9 more
- PAFAH1B2: ExTRI2; PMID 29758199
- DEFB4A: ExTRI2 (2 up, 0 down); PMID 27040637, 21946855
- ABCG2: ExTRI2, DoRothEA_A (7 up, 0 down); PMID 24472707, 18086804, 22098950, 26785721, 27221674, 21147209, 24924632, 30057316 and 3 more
- PGK1: ExTRI2, TRRUST, TFactS, SIGNOR, NTNU Curated, DoRothEA_A (23 up, 1 down); PMID 8089148, 18024476, 19828020, 31683709, 34987057, 22406979, 24584933, 35812055 and 26 more
- BMP4: ExTRI2, GEREDB (11 up, 1 down); PMID 19431154, 27447537, 33015064, 25824146, 24236637, 36746787
- DPP4: ExTRI2 (3 up, 0 down); PMID 21284881, 18339868
- PTGIS (prostaglandin I2 synthase): ExTRI2 (3 up, 3 down); PMID 21296955, 30315244, 18606657
- SMO: ExTRI2; PMID 29237157
- SLC6A3: ExTRI2 (3 up, 0 down); PMID 25807177, 29860315, 34811513, 27663598
- AR: ExTRI2, TRRUST (14 up, 0 down); PMID 17426252, 21056661, 37669164, 22266320, 22865883, 25297617, 29988966
- PLK1: ExTRI2 (3 up, 1 down); PMID 37598171, 23615397
- CXCR4: ExTRI2, TRRUST, GEREDB, NTNU Curated, Pavlidis2021, DoRothEA_A (75 up, 13 down); PMID 17075581, 19212630, 20102637, 20869949, 20007689, 34990040, 21756999, 31855733 and 62 more
- PKM: ExTRI2, DoRothEA_A (37 up, 2 down); PMID 19828020, 31683709, 31195119, 24561986, 21620138, 34987057, 23762265, 24123565 and 48 more
- SLC51B: ExTRI2; PMID 24703425
- ILK: ExTRI2, DoRothEA_A (2 up, 0 down); PMID 25821081
- IGF2: ExTRI2 (9 up, 0 down); PMID 20488164, 25100165, 18563715, 30082314, 18619649, 10463582, 25976766, 16847924 and 4 more
- BACH1: ExTRI2 (2 up, 1 down); PMID 37651203, 19254160
- ACTA2: ExTRI2 (4 up, 0 down); PMID 35682354, 30555555, 23465832, 29645000, 22006794
- LASP1: ExTRI2 (3 up, 0 down); PMID 25385028
- CPEB2 (cytoplasmic polyadenylation element binding protein 2): ExTRI2; PMID 37514073
- KLK3: ExTRI2, TRRUST, TFactS, DoRothEA_A (5 up, 0 down); PMID 23884959, 17426252, 21936051
- PSPH: ExTRI2; PMID 38098117
- PPP1R10: ExTRI2, DoRothEA_A; PMID 19828020, 17318220
- PDGFRA: ExTRI2 (2 up, 0 down); PMID 34470658
- P2RY2: ExTRI2 (4 up, 0 down); PMID 27565965, 27807254
- GATA4: ExTRI2, GEREDB (5 up, 0 down); PMID 21055290, 33748142, 19603255, 22006794
- ATG14: ExTRI2; PMID 36244321
- TNFRSF12A: ExTRI2 (2 up, 0 down); PMID 24408972
- RAB27A: ExTRI2 (2 up, 0 down); PMID 30770248, 36531060
- EIF4EBP1: ExTRI2, NTNU Curated (5 up, 0 down); PMID 23175522, 35228525
- IL1B: ExTRI2, SIGNOR, DoRothEA_A (69 up, 10 down); PMID 25750431, 17548584, 24352507, 32601294, 25014067, 30946009, 31910287, 21183660 and 60 more
- CGB5: ExTRI2; PMID 22027746
- FGF2: ExTRI2, TRRUST, GEREDB, DoRothEA_A (25 up, 1 down); PMID 19492421, 17942638, 17536272, 23900639, 29532562, 26465938, 33064240, 16304044 and 18 more
- RASSF1: ExTRI2; PMID 31086178
- PGAM1: ExTRI2, DoRothEA_A (4 up, 0 down); PMID 19828020, 36400203, 34987057, 29362480, 25089665
- MBP: ExTRI2; PMID 28230075
- RETSAT: ExTRI2; PMID 36109793
- WNT7A: ExTRI2; PMID 33262987
- BCAR1: ExTRI2; PMID 23597945
- WTAP: ExTRI2 (6 up, 0 down); PMID 35733918, 37087529, 34627420
- NUAK1: ExTRI2; PMID 29467884
- ITGA6: ExTRI2; PMID 34707783, 33470153
- MTHFD2: ExTRI2 (2 up, 0 down); PMID 35726553, 25713290
- TP63: ExTRI2; PMID 37777019
- GRN: ExTRI2 (3 up, 0 down); PMID 36183781
- GSK3B: ExTRI2 (2 up, 0 down); PMID 31059047, 34510848, 35101458
- NOX4: ExTRI2, GEREDB (11 up, 3 down); PMID 20427574, 30448556, 31504040, 34209278, 32493757, 34297635, 37245530, 37874694 and 2 more
- AXIN2: ExTRI2; PMID 35027586
- FOXJ1: ExTRI2; PMID 33015064
- METTL3: ExTRI2 (3 up, 0 down); PMID 37156046, 36429032, 35749893
- F3: ExTRI2, NTNU Curated (4 up, 0 down); PMID 16849552, 23409769, 26346032
- VCAM1: ExTRI2 (3 up, 1 down); PMID 32085620, 26604208, 28106131, 35969320, 17343848, 34142505
- HOXC6: ExTRI2; PMID 35547861
- SYP: ExTRI2; PMID 19285046
- IPO7: ExTRI2; PMID 30045750
- MIR873: ExTRI2; PMID 31218102
- MYLK3: ExTRI2 (6 up, 2 down); PMID 21471714, 31540688, 24147016, 21890376
- NEAT1: ExTRI2 (3 up, 0 down); PMID 32670881, 32774741, 25417700, 35587223
- TFF1: ExTRI2; PMID 19076725
- ABL1: ExTRI2; PMID 36195570, 20228846
- SCNN1G: ExTRI2 (3 up, 2 down); PMID 34615708, 37285404, 26048285
- GOLGA1: ExTRI2; PMID 33493554
- CYP17A1: ExTRI2; PMID 26743761
- FOXM1: ExTRI2, HTRI, NTNU Curated, DoRothEA_A (8 up, 2 down); PMID 19097132, 22831955, 31364741, 35159310, 37537841, 34740322, 29948390, 35656815 and 1 more
- SIRT1: ExTRI2 (8 up, 3 down); PMID 30196291, 28878214, 35847841, 27601067, 33036508, 31861667, 33784834, 34696659 and 4 more
- CTF1: ExTRI2, GEREDB, NTNU Curated (2 up, 0 down); PMID 16507596, 21771897, 33274496
- SOX9: ExTRI2 (10 up, 2 down); PMID 35537547, 26349963, 20609350, 24556689, 17913788, 25553838, 21037926, 16023419 and 7 more
- P4HA1: ExTRI2, SIGNOR (11 up, 0 down); PMID 40332386, 33575089, 31239153, 31921932, 23423382, 37586148, 32436609, 36738075 and 3 more
- FURIN: ExTRI2, DoRothEA_A (4 up, 0 down); PMID 15611046, 18329003, 24436242, 32953400
- IL23A: ExTRI2; PMID 30293904
- CLP1: ExTRI2; PMID 34829944
- STIM1: ExTRI2 (2 up, 0 down); PMID 26166565, 31119050, 37932320
- ABCB6: ExTRI2; PMID 35661930
- NCOA4: ExTRI2 (2 up, 0 down); PMID 33784507, 32659785
- SLC46A1: ExTRI2 (2 up, 0 down); PMID 31513628
- MMP3: ExTRI2, GEREDB (5 up, 0 down); PMID 18400834, 18588890
- NRN1: ExTRI2 (3 up, 0 down); PMID 32544513
- EPOR (erythropoietin receptor): ExTRI2, GEREDB (11 up, 0 down); PMID 16373673, 31752873, 29667230, 21116766, 33325385, 23530506, 21756166, 16046617 and 2 more
- PLCB2 (phospholipase C beta 2): ExTRI2; PMID 35835217
- SESN2: ExTRI2 (13 up, 0 down); PMID 27425892, 31323261, 21926263, 36841824, 23698117, 19822145, 37986153, 34797495 and 1 more
- SLC4A4: ExTRI2 (2 up, 0 down); PMID 25612232, 27197160
- PTAFR: ExTRI2 (2 up, 0 down); PMID 28278175, 31663668
- MUC1: ExTRI2, TRRUST, NTNU Curated, DoRothEA_A (4 up, 0 down); PMID 19141292, 19549898, 23879962, 36641657
- ATG9A (autophagy related 9A): ExTRI2 (2 up, 1 down); PMID 32726170, 25485521, 37723445
- P2RX7: ExTRI2; PMID 35863257
- EPO: ExTRI2, TRRUST, TFactS, SIGNOR, GEREDB, NTNU Curated, Pavlidis2021, DoRothEA_A (205 up, 14 down); PMID 8089148, 8663540, 16281953, 8756616, 18423195, 21054399, 14741200, 21212189 and 282 more
- NTRK2: ExTRI2, Pavlidis2021 (11 up, 0 down); PMID 17374610, 24947526, 33112285, 35797865, 33625674, 19583705, 32752980
- ESM1: ExTRI2 (3 up, 0 down); PMID 30144067, 22948784
- RBFOX2: ExTRI2 (2 up, 0 down); PMID 16873253
- S100A10: ExTRI2 (3 up, 0 down); PMID 32427586, 28315493, 21946855
- HDGF: ExTRI2; PMID 31078734
- SLC38A1: ExTRI2 (4 up, 0 down); PMID 29065407, 35837487
- GSTO1 (glutathione S-transferase omega 1): ExTRI2; PMID 28228260
- PTGS2: ExTRI2, HTRI, NTNU Curated, DoRothEA_A (52 up, 7 down); PMID 16818642, 14507857, 16397226, 19106818, 21149600, 23144021, 36569299, 36094838 and 45 more
- CCL24: ExTRI2 (2 up, 0 down); PMID 32052502, 23935964
- SLC11A2: ExTRI2; PMID 18419598, 20681027, 28762519, 30415773, 22198321
- KCNJ8: ExTRI2, GEREDB (3 up, 0 down); PMID 20212266
- OGT: ExTRI2 (2 up, 1 down); PMID 34306413, 35469018, 26640316
- KDM3A (lysine demethylase 3A): ExTRI2, SIGNOR, DoRothEA_A (16 up, 0 down); PMID 32938217, 19828020, 29444873, 20609350, 28843785, 18538129, 21037926, 22318714 and 9 more
- MT1DP: ExTRI2; PMID 34715232
- IGFBP7 (insulin like growth factor binding protein 7): ExTRI2; PMID 37807855
- SLC2A1: ExTRI2, TRRUST, TFactS, DoRothEA_A (199 up, 5 down); PMID 15525582, 16025159, 17426252, 17486380, 18097583, 19828020, 16516853, 22971798 and 308 more
- MUC2: ExTRI2 (4 up, 0 down); PMID 26589109
- MIR125A: ExTRI2; PMID 29749475
- GOLGA2: ExTRI2; PMID 33493554
- SLCO1B3: ExTRI2; PMID 23924606, 32913887
- LYPD3: ExTRI2; PMID 22431918
- S100A8: ExTRI2, Pavlidis2021 (5 up, 0 down); PMID 22505354, 32733885, 21946855
- ASPN: ExTRI2; PMID 35138637
- PPARG: ExTRI2, GEREDB (15 up, 6 down); PMID 19490906, 18461556, 37460041, 24374034, 37473957, 34569703, 35008683, 35786773 and 11 more
- CBX8: ExTRI2 (3 up, 0 down); PMID 34853645, 36310699
- FOS: ExTRI2 (2 up, 0 down); PMID 25485521, 21887361
- IGF1: ExTRI2 (6 up, 0 down); PMID 23694759, 24489728, 23815362, 25446090, 20378243, 14711902, 30365934
- CRABP2 (cellular retinoic acid binding protein 2): ExTRI2; PMID 38195606
- CEACAM6: ExTRI2; PMID 25484075
- BLVRA: ExTRI2 (3 up, 0 down); PMID 20526373
- MT3: ExTRI2; PMID 18206644
- IL13: ExTRI2 (2 up, 0 down); PMID 23250618, 37897913
- SLC19A3: ExTRI2 (7 up, 0 down); PMID 20930543, 27743994, 24846908
- QSOX1: ExTRI2 (3 up, 0 down); PMID 24008827, 26976451
- BCAT1: ExTRI2; PMID 32088728
- GAP43: ExTRI2; PMID 38001463
- IGFBP2: ExTRI2 (2 up, 0 down); PMID 23233738, 10463582
- DCX: ExTRI2 (2 up, 0 down); PMID 33508941, 23870462
- KRT18: ExTRI2 (2 up, 1 down); PMID 26094772, 25550901, 23578503
- TRAF6 (TNF receptor associated factor 6): ExTRI2; PMID 25485521
- MICB: ExTRI2; PMID 20566410
- BMI1: ExTRI2 (6 up, 0 down); PMID 25009285, 33376531, 25749383, 7751341, 31308814
- MFN2: ExTRI2; PMID 29749475
- SMG1: ExTRI2; PMID 30922078
- MIR4299: ExTRI2; PMID 37352917
- LEP: ExTRI2, TRRUST, NTNU Curated, DoRothEA_A (23 up, 1 down); PMID 18559540, 19080496, 17653093, 12215445, 17255327, 22866899, 24980614, 21952510 and 4 more
- WNT11: ExTRI2; PMID 26861754
- DACT3: ExTRI2 (2 up, 0 down); PMID 35764883
- TNFSF11: ExTRI2 (14 up, 0 down); PMID 21533547, 31032948, 21514280, 35644312, 30587688, 35177582
- MRPL52: ExTRI2; PMID 34158854
- EZH2: ExTRI2 (9 up, 1 down); PMID 30038060, 36050772, 24850841, 25017254, 35779185, 37622244, 37179372, 20478051 and 1 more
- GIPR: ExTRI2; PMID 25537494
- MMP9: ExTRI2, GEREDB (62 up, 3 down); PMID 19285046, 19950212, 20631454, 35408505, 21847402, 20566631, 31444237, 28952293 and 60 more
- GOLM1: ExTRI2; PMID 29552166
- NDNF: ExTRI2; PMID 29860315
- LPL: ExTRI2; PMID 25889814
- FABP7 (fatty acid binding protein 7): ExTRI2; PMID 31865180, 21818118
- CKMT1A (creatine kinase, mitochondrial 1A): ExTRI2; PMID 34210337
- IREB2: ExTRI2; PMID 9988751
- WASL: ExTRI2 (3 up, 0 down); PMID 28955984
- MMP17: ExTRI2, GEREDB (4 up, 0 down); PMID 20019845, 31813546
- CDH2: ExTRI2 (7 up, 0 down); PMID 20857420, 28653891, 37432846, 28810656, 37239383, 36589681, 33976746
- BGLAP: ExTRI2 (4 up, 4 down); PMID 22214699, 29512721, 35027586, 26564407
- TTN: ExTRI2; PMID 18849322
- GPT2: ExTRI2; PMID 36010673
- CTSL: ExTRI2; PMID 34445307
- ZMYND8: ExTRI2; PMID 29629903
- CYP7A1: ExTRI2; PMID 26521940
- RAD51: ExTRI2; PMID 23970362
- NGB (neuroglobin): ExTRI2 (4 up, 0 down); PMID 22239089, 22342914, 31260683
- IL20: ExTRI2, GEREDB, DoRothEA_A (2 up, 0 down); PMID 19342680
- HDC (histidine decarboxylase): ExTRI2, GEREDB (4 up, 0 down); PMID 19266161
- FLT1: ExTRI2, TFactS, DoRothEA_A (17 up, 2 down); PMID 35634304, 30478339, 31930569, 27838496, 34099651, 25847948, 22664478, 18619649 and 15 more
- GFRA1: ExTRI2; PMID 24690177
- VEGFC: ExTRI2, GEREDB (15 up, 2 down); PMID 17219968, 18630523, 15713437, 24285946, 21666710, 17536453, 36284647, 36872924 and 14 more
- ITGB2: ExTRI2, TRRUST, TFactS, GEREDB, DoRothEA_A (6 up, 0 down); PMID 15235127, 20517715, 37371830
- IGKV2D-26 (immunoglobulin kappa variable 2D-26): ExTRI2; PMID 10712429
- PVT1 (Pvt1 oncogene): ExTRI2; PMID 35256612, 32226492, 37517547
- EMP2 (epithelial membrane protein 2): ExTRI2; PMID 23334331
- ATRIP: ExTRI2, Pavlidis2021 (5 up, 0 down); PMID 23454212
- ACTA1: ExTRI2 (13 up, 2 down); PMID 24690594, 34575914, 19801454, 35231032, 28415624, 33943003, 31705798, 25641377 and 6 more
- FLG: ExTRI2; PMID 24999590
- PTK2B: ExTRI2; PMID 26936534, 25511669
- PSAT1: ExTRI2; PMID 38098117
- INSR: ExTRI2 (3 up, 0 down); PMID 26622706, 28758418, 18245813
- CUL1: ExTRI2; PMID 34237211
- CRAT: ExTRI2; PMID 29050208
- KLF5: ExTRI2 (5 up, 0 down); PMID 19671674, 33658705, 31451021, 7207617
- NFAT5: ExTRI2 (3 up, 0 down); PMID 24398013, 22768306
- ALS2: ExTRI2 (2 up, 0 down); PMID 33339852
- USP51: ExTRI2; PMID 37816999
- LINC01060: ExTRI2; PMID 33158815
- PDGFB: ExTRI2, GEREDB (13 up, 0 down); PMID 16136272, 27751871, 23012449, 21068072, 19302442, 32853721, 23329331, 33329018 and 3 more
- LEF1: ExTRI2 (4 up, 0 down); PMID 36575343, 36707659, 23429286, 20852629
- SLC39A14: ExTRI2 (3 up, 0 down); PMID 34198528
- SLC16A1: ExTRI2 (4 up, 0 down); PMID 30026847, 19876643, 28689265, 23597945, 35159233
- SLC39A8: ExTRI2 (3 up, 0 down); PMID 34198528
- PECAM1: ExTRI2 (11 up, 3 down); PMID 36685431, 23292117, 23465832, 37981699, 29104496, 17645504, 19549990, 35231032 and 6 more
- PAK1: ExTRI2; PMID 20001745
- TRPA1: ExTRI2 (3 up, 0 down); PMID 22843691, 34198528
- COL2A1: ExTRI2, GEREDB (3 up, 0 down); PMID 19790048, 32028724
- ATG16L1: ExTRI2; PMID 25485521, 28302031
- PER2: ExTRI2 (4 up, 1 down); PMID 36162153, 25333958, 27773696, 28963769, 25591621, 32823749
- KDM4B: ExTRI2, SIGNOR, DoRothEA_A (10 up, 0 down); PMID 20682797, 32938217, 19828020, 27114850, 22745382, 25558831, 18984585, 24473398 and 2 more
- CTSD: ExTRI2, GEREDB (2 up, 0 down); PMID 16956360, 12615733, 23933019, 17064578, 16199897
- MMP28: ExTRI2 (4 up, 0 down); PMID 21843314, 35989499, 19828633
- FALEC: ExTRI2; PMID 28585762
- ALOX15B: ExTRI2 (2 up, 0 down); PMID 19912316
- NNT-AS1: ExTRI2; PMID 37659467
- CRYAB: ExTRI2; PMID 24951838
- ANXA3: ExTRI2 (6 up, 1 down); PMID 35117344, 26093278, 34590461
- APH1A (aph-1A gamma-secretase subunit): ExTRI2, TFactS, GEREDB, DoRothEA_A (4 up, 0 down); PMID 16645044
- TFAP2E (transcription factor AP-2 epsilon): ExTRI2; PMID 26273614
- EYA2: ExTRI2; PMID 28703807
- MIR124-3: ExTRI2; PMID 37470433
- BNIP3: ExTRI2, TRRUST, TFactS, GOA, GEREDB, NTNU Curated, Pavlidis2021, DoRothEA_A (114 up, 7 down); PMID 17848618, 17513511, 11559532, 20864819, 20332243, 11550088, 12879018, 36208284 and 143 more

Regulator: HIF1A (hypoxia inducible factor 1 subunit alpha)
